Organism: Mycolicibacterium paratuberculosis (strain ATCC BAA-968 / K-10) (Mycobacterium paratuberculosis)

Sub-pathway: L-tryptophan from chorismate
Step 2 of 5: Anthranilate phosphoribosyltransferase, gene trpD (MAP_1931c), UniProt Q73YM4, EC 2.4.2.18
  N-(5-phospho-beta-D-ribosyl)anthranilate + diphosphate = 5-phospho-alpha-D-ribose 1-diphosphate + anthranilate [RHEA:11768]
  Cofactors: Mg(2+)
  Evidence for the pathway: by sequence model
Step 3 of 5: Phosphoribosyl isomerase A, gene priA (MAP_1297), UniProt P60583, EC 5.3.1.16, 5.3.1.24
  1-(5-phospho-beta-D-ribosyl)-5-[(5-phospho-beta-D-ribosylamino)methylideneamino]imidazole-4-carboxamide = 5-[(5-phospho-1-deoxy-D-ribulos-1-ylimino)methylamino]-1-(5-phospho-beta-D-ribosyl)imidazole-4-carboxamide [RHEA:15469]
  N-(5-phospho-beta-D-ribosyl)anthranilate = 1-(2-carboxyphenylamino)-1-deoxy-D-ribulose 5-phosphate [RHEA:21540]
  Location: Cytoplasm
  Function: Involved in both the histidine and tryptophan biosynthetic pathways.
  Evidence for the pathway: by sequence model
Step 4 of 5: Indole-3-glycerol phosphate synthase, gene trpC (MAP_1305), UniProt Q740P4, EC 4.1.1.48
  1-(2-carboxyphenylamino)-1-deoxy-D-ribulose 5-phosphate + H(+) = (1S,2R)-1-C-(indol-3-yl)glycerol 3-phosphate + CO2 + H2O [RHEA:23476]
  Evidence for the pathway: by sequence model
Step 5 of 5: Tryptophan synthase alpha chain, gene trpA (MAP_1307), UniProt Q740P2, EC 4.2.1.20
  (1S,2R)-1-C-(indol-3-yl)glycerol 3-phosphate + L-serine = D-glyceraldehyde 3-phosphate + L-tryptophan + H2O [RHEA:10532]
  Function: The alpha subunit is responsible for the aldol cleavage of indoleglycerol phosphate to indole and glyceraldehyde 3-phosphate.
  Evidence for the pathway: by sequence model

Pathway: L-tryptophan biosynthesis (amino-acid biosynthesis) in Mycolicibacterium paratuberculosis (strain ATCC BAA-968 / K-10) (Mycobacterium paratuberculosis).
